Terpene metabolism in Pseudolarix amabilis (Golden larch) (Pseudolarix kaempferi)

Class: Terpene metabolism

Member: Pseudolaratriene synthase, chloroplastic, gene TPS8, UniProt A0A1L6Z3A0, EC 4.2.3.180
  (2E,6E,10E)-geranylgeranyl diphosphate => pseudolaratriene + diphosphate [RHEA:54116] PMID:28096378
  Cofactors: Mg(2+)
  Location: Plastid, chloroplast
  Evidence for the pathway: curator inference
